S-phase kinase associated protein 2
Class: enzyme
Family: E3 ubiquitin ligase components
Genes: human SKP2; mouse Skp2; rat Skp2

Ligands:
compound 14i [PMID: 37204466] (inhibitor, inhibition; pIC50 8.6; human; PMID 37204466)